Organism: Burkholderia mallei (strain ATCC 23344)

Member: Phosphomethylpyrimidine synthase, gene thiC (BMA3090), UniProt Q62FE9, EC 4.1.99.17
  5-amino-1-(5-phospho-beta-D-ribosyl)imidazole + S-adenosyl-L-methionine = 4-amino-2-methyl-5-(phosphooxymethyl)pyrimidine + CO + 5'-deoxyadenosine + formate + L-methionine + 3 H(+) [RHEA:24840]
  Cofactors: [4Fe-4S] cluster
  Function: Catalyzes the synthesis of the hydroxymethylpyrimidine phosphate (HMP-P) moiety of thiamine from aminoimidazole ribotide (AIR) in a radical S-adenosyl-L-methionine (SAM)-dependent reaction.
  Evidence for the pathway: by sequence model
Member: Thiazole synthase, gene thiG (BMA2728), UniProt Q62GC6, EC 2.8.1.10
  [ThiS sulfur-carrier protein]-C-terminal-Gly-aminoethanethioate + 2-iminoacetate + 1-deoxy-D-xylulose 5-phosphate = [ThiS sulfur-carrier protein]-C-terminal Gly-Gly + 2-[(2R,5Z)-2-carboxy-4-methylthiazol-5(2H)-ylidene]ethyl phosphate + 2 H2O + H(+) [RHEA:26297]
  Location: Cytoplasm
  Evidence for the pathway: by sequence model

Pathway: thiamine diphosphate biosynthesis (cofactor biosynthesis) in Burkholderia mallei (strain ATCC 23344).
